MNXR104298: SUF Cysteine desulfuration

Reaction: L-alanine + SufSE with bound sulfur = SufSE sulfur acceptor complex + L-cysteine
Not balanced or not checked.
Compounds:
- L-alanine (MNXM1105732; chebi:57972), C3H7NO2, charge 0, SMILES C[C@H]([NH3+])C(=O)[O-]
- SufSE with bound sulfur (MNXM147310; biggM:sufsesh)
- SufSE sulfur acceptor complex (MNXM147309; biggM:sufse)
- L-cysteine (MNXM738068; chebi:35235), C3H7NO2S, charge 0, SMILES [NH3+][C@@H](CS)C(=O)[O-]

The same reaction in each source database:
- BiGG SCYSDS (SUF Cysteine desulfuration): L-Alanine + SufSE with bound sulfur = L-Cysteine + SufSE sulfur acceptor complex
